MNXR201036: ribonuclease T2

Reaction: a 3'-end 3'-phospho-ribonucleotide-RNA (MNXM1090132) + a 5'-end dephospho-ribonucleoside-RNA (MNXM1090787) = a ribonucleotidyl-ribonucleotide-RNA (MNXM1563241) + H2O (WATER)
Not balanced or not checked.
Compounds:
- a 3'-end 3'-phospho-ribonucleotide-RNA (MNXM1090132; rheaG:10463)
- a 5'-end dephospho-ribonucleoside-RNA (MNXM1090787; rheaG:13936)
- a ribonucleotidyl-ribonucleotide-RNA (MNXM1563241; rheaG:17355)
- H2O (WATER; mnx:WATER), H2O, charge 0, SMILES [H]O[H]
EC numbers: 4.6.1.19 (ribonuclease T2)

The same reaction in each source database:
- Rhea 68052: a ribonucleotidyl-ribonucleotide-RNA + H2O = a 3'-end 3'-phospho-ribonucleotide-RNA + a 5'-end dephospho-ribonucleoside-RNA + H(+)
